The low-density lipoprotein receptor-related protein 5 (LRP5)–5-hydroxytryptamine (5-HT)–osteoblast pathway observed by Yadav et al
The emerging role of serotonin (5-hydroxytryptamine) in the skeleton and its mediation of the skeletal effects of low-density lipoprotein receptor-related protein 5 (LRP5). Stuart J. Warden, et al. Bone. ;46(1):4. PMC2818040, F4

Schematic of the low-density lipoprotein receptor-related protein 5 (LRP5)–5-hydroxytryptamine (5-HT)–osteoblast pathway observed by Yadav et al. []. LRP5 was inhibitory of tryptophan hydroxylase 1 (Tph1) expression and resultant 5-HT synthesis in enterochromaffin cells in the gut, but had no direct effect on osteoblasts. A reduction in gut LRP5 increased Tph1 expression and 5-HT synthesis resulting in an increase in circulating 5-HT levels. Binding of 5-HT to osteoblastic 5-HT1B receptors resulted in a reduction in cAMP response element binding (CREB) protein expression contributing to a reduction in osteoblast proliferation and bone formation.

Automatic matches of the figure's words to Homo sapiens gene names (unchecked): TPH1, HTR1B, CREB5, CREB1, CREB3L3, CREB3L2, CREM, CREB3L4, ATF1, ATF2, CREB3L1, CREB3
